# EGF overexpression
KEGG variant 1950v1, Homo sapiens
Type: Gain of function
Gene: EGF  epidermal growth factor

[Variations]
* overexpression

[Networks]
* ERK signaling (cancer) (nt06210)
* PI3K signaling (cancer) (nt06214)
* Colorectal cancer (nt06260)
* MAPK signaling (nt06526)
* PI3K signaling (nt06530)

[Diseases]
* Colorectal cancer (H00020)

[References]
* Hayashi Y et al. Expression of EGF, EGF-receptor, p53, v-erb B and ras p21 in colorectal neoplasms by immunostaining paraffin-embedded tissues. Pathol Int 44:124-30 (1994) PMID:7912978
* Spano JP et al. Epidermal growth factor receptor signaling in colorectal cancer: preclinical data and therapeutic perspectives. Ann Oncol 16:189-94 (2005) doi:10.1093/annonc/mdi057
